MNXR97478: Dipeptide transport via ABC system ala thr

Reaction: H(+) (MNXM1) [side 1] + ADP (MNXM40333) [side 1] + Ala L Thr L (MNXM8264) [side 1] + phosphate (MNXM9) [side 1] = ATP (MNXM3) [side 1] + Ala L Thr L (MNXM8264) [side 2] + H2O (WATER) [side 1]
Mass and charge balanced. Transport between compartments.
Compounds:
- H(+) (MNXM1; mnx:PROTON), H, charge 1, SMILES [H+]
- ADP (MNXM40333; chebi:456216), C10H12N5O10P2, charge -3, SMILES NC1=NC=NC2=C1N=CN2[C@@H]1O[C@H](COP(=O)([O-])OP(=O)([O-])[O-])[C@@H](O)[C@H]1O
- Ala L Thr L (MNXM8264; biggM:ala_L_Thr__L)
- phosphate (MNXM9; chebi:43474), HO4P, charge -2, SMILES [H]OP(=O)([O-])[O-]
- ATP (MNXM3; chebi:30616), C10H12N5O13P3, charge -4, SMILES NC1=NC=NC2=C1N=CN2[C@@H]1O[C@H](COP(=O)([O-])OP(=O)([O-])OP(=O)([O-])[O-])[C@@H](O)[C@H]1O
- H2O (WATER; mnx:WATER), H2O, charge 0, SMILES [H]O[H]
EC numbers: 3.A.1.5.-

The same reaction in each source database:
- BiGG DIPEPabc7 (Dipeptide transport via ABC system ala thr): ADP C10H12N5O10P2 [cytosol] + H+ [cytosol] + Phosphate [cytosol] + Ala L Thr L C7H14N2O4 [cytosol] = ATP C10H12N5O13P3 [cytosol] + H2O H2O [cytosol] + Ala L Thr L C7H14N2O4 [extracellular]
- ModelSEED rxn05545 (Dipeptide transport via ABC system (ala-thr); DIPEPabc7): H2O [inside] + ATP [inside] + ala-L-Thr-L [outside] = ADP [inside] + Phosphate [inside] + H+ [inside] + ala-L-Thr-L [inside]
